HAVCR2 (Homo sapiens): relations recorded in PhosphoSitePlus

HAVCR2 has its phosphorylation controlled by ITK [PMID 17069754, 26492563, 27757304, 31848194].